Relations of Homo sapiens COPZ2 in Comparative Toxicogenomics Database, through Pathway Commons
Pathway Commons computed the links between genes from records about chemicals. Many just mean that two genes share a chemical or a treatment in the cited papers.

COPZ2 has its expression controlled by INS [PMID 28628672]; PPARA [PMID 19710929].
COPZ2 is affected by 17beta-estradiol [PMID 22574217]; 3-isobutyl-1-methyl-7H-xanthine [PMID 28628672]; Bisphenol B [PMID 34186270]; Lactic Acid [PMID 30851411]; Vitamin E [PMID 19244175]; bisphenol A [PMID 28628672]; bisphenol F [PMID 28628672]; calcitriol [PMID 26485663]; dexamethasone [PMID 28628672]; entinostat [PMID 27188386]; indometacin [PMID 28628672]; ochratoxin A [PMID 29098329]; pirinixic acid [PMID 19710929]; sunitinib [PMID 31533062]; temozolomide [PMID 31758290]; valproic acid [PMID 29154799].